A compound

Properties
* Formula: C11H16N5O7P(C5H8O6PR)n(C5H8O6PR)n

Reactions
* S-Adenosyl-L-methionine + Adenine in rRNA <=> S-Adenosyl-L-homocysteine + this compound (R10497, EC 2.1.1.286, 2.1.1.287)

The compound described above: N1-Methyladenine in rRNA
KEGG compound C20647

Comment
* Generic compound in reaction hierarchy

Cross-references
* PubChem: 172232371
